Down-regulation of the clotting cascade by the protein C pathway
Down-regulation of the clotting cascade by the protein C pathway. Fabian Stavenuiter, et al. Hematol Educ. 2013;7(1):365-374. PMC3985519, F1

Schematic representation of the protein C pathway reactions, from left to right: protein C activation, the cytoprotective protein C pathway, the anticoagulant protein C pathway and the inactivation of APC by serine protease inhibitors (SERPINs). Protein C activation: physiologic activation of protein C (PC) by the thrombin (IIa)-thrombomodulin (TM) complex occurs on the surface of endothelial cell membranes when protein C is bound to the endothelial receptor (EPCR). Since protein C and APC have a similar affinity for EPCR, after activation APC can remain bound to EPCR to initiate cytoprotective signaling. The cytoprotective protein C pathway: APC’s direct effects of on endothelial cells require the cellular receptors EPCR and PAR1. These cellular activities of APC include anti-apoptotic and anti-inflammatory activities, alteration of gene expression profiles, and protection of endothelial barrier functions and are collectively referred to as APC’s cytoprotective activities. The anticoagulant protein C pathway: APC anticoagulant activities involve proteolytic cleavages of FVa and FVIIIa. Different protein cofactors, such as protein S (PS), FV, and various lipid cofactors (e.g. phosphatidylserine, phosphatidylethanolamine cardiolipin, glucosylceramide, etc.), enhance the inactivation of FVa and FVIIIa by APC. APC inactivation: Inactivation of APC in plasma by serine protease inhibitors (SERPINs) is slow, which contributes to a remarkably long circulation half-life of APC (~ 20 min). Most important inhibitors of APC in plasma are protein C inhibitor (PCI), plasminogen activator inhibitor-1 (PAI-1), and α1-antitrypsin and, to a lesser extent, α2-macroglobulin and α2-antiplasmin.
